MNXR193971: reaction in the MetaNetX namespace

Reaction: UDP + beta-Glc-(1->4)-Kdo-(2->4)-{beta-GlcN-(1->4)-[beta-GlcN-(1->6)]-beta-GlcN-(1->3)-alpha-Man-(1->5)}-Kdo-(2->6)-[lipid A] (Brucella) + H(+) = UDP-alpha-D-glucosamine + beta-Glc-(1->4)-Kdo-(2->4)-[beta-GlcN-(1->4)-beta-GlcN-(1->3)-alpha-Man-(1->5)]-Kdo-(2->6)-[lipid A] (Brucella)
Mass and charge balanced.
Compounds:
- UDP (MNXM1102128; chebi:58223), C9H11N2O12P2, charge -3, SMILES O=C1C=CN([C@@H]2O[C@H](COP(=O)([O-])OP(=O)([O-])[O-])[C@@H](O)[C@H]2O)C(=O)N1
- beta-Glc-(1->4)-Kdo-(2->4)-{beta-GlcN-(1->4)-[beta-GlcN-(1->6)]-beta-GlcN-(1->3)-alpha-Man-(1->5)}-Kdo-(2->6)-[lipid A] (Brucella) (MNXM1132960; metacycM:CPD2B4Q-24), C162H296N7O60P2, charge -3, SMILES CCCCCCCCCCCCCCCC(=O)O[C@H](CCCCCCCCCCCCC)CC(=O)N[C@@H]1[C@@H](NC(=O)C[C@@H](CCCCCCCCC)OC(=O)CCCCCCCCCCCCCCC)[C@H](OC[C@H]2O[C@H](OP(=O)([O-])[O-])[C@H](NC(=O)C[C@@H](CCCCCCCCC)OC(=O)CCCCCCCCCCCCCCC)[C@@H](NC(=O)C[C@H](O)CCCCCCCCCCCCC)[C@@H]2O)O[C@H](CO[C@]2(C(=O)[O-])C[C@@H](O[C@]3(C(=O)[O-])C[C@@H](O[C@@H]4O[C@H](CO)[C@@H](O)[C@H](O)[C@H]4O)[C@@H](O)[C@@H]([C@H](O)CO)O3)[C@@H](O[C@@H]3O[C@H](CO)[C@@H](O)[C@H](O[C@@H]4O[C@H](CO[C@@H]5O[C@H](CO)[C@@H](O)[C@H](O)[C@H]5[NH3+])[C@@H](O[C@@H]5O[C@H](CO)[C@@H](O)[C@H](O)[C@H]5[NH3+])[C@H](O)[C@H]4[NH3+])[C@@H]3O)[C@@H]([C@H](O)CO)O2)[C@H]1OP(=O)([O-])[O-]
- H(+) (MNXM1; mnx:PROTON), H, charge 1, SMILES [H+]
- UDP-alpha-D-glucosamine (MNXM1104814; chebi:78718), C15H24N3O16P2, charge -1, SMILES [NH3+][C@H]1[C@@H](OP(=O)([O-])OP(=O)([O-])OC[C@H]2O[C@@H](N3C=CC(=O)NC3=O)[C@H](O)[C@@H]2O)O[C@H](CO)[C@@H](O)[C@@H]1O
- beta-Glc-(1->4)-Kdo-(2->4)-[beta-GlcN-(1->4)-beta-GlcN-(1->3)-alpha-Man-(1->5)]-Kdo-(2->6)-[lipid A] (Brucella) (MNXM1132961; metacycM:CPD2B4Q-25), C156H284N6O56P2, charge -4, SMILES CCCCCCCCCCCCCCCC(=O)O[C@H](CCCCCCCCCCCCC)CC(=O)N[C@@H]1[C@@H](NC(=O)C[C@@H](CCCCCCCCC)OC(=O)CCCCCCCCCCCCCCC)[C@H](OC[C@H]2O[C@H](OP(=O)([O-])[O-])[C@H](NC(=O)C[C@@H](CCCCCCCCC)OC(=O)CCCCCCCCCCCCCCC)[C@@H](NC(=O)C[C@H](O)CCCCCCCCCCCCC)[C@@H]2O)O[C@H](CO[C@]2(C(=O)[O-])C[C@@H](O[C@]3(C(=O)[O-])C[C@@H](O[C@@H]4O[C@H](CO)[C@@H](O)[C@H](O)[C@H]4O)[C@@H](O)[C@@H]([C@H](O)CO)O3)[C@@H](O[C@@H]3O[C@H](CO)[C@@H](O)[C@H](O[C@@H]4O[C@H](CO)[C@@H](O[C@@H]5O[C@H](CO)[C@@H](O)[C@H](O)[C@H]5[NH3+])[C@H](O)[C@H]4[NH3+])[C@@H]3O)[C@@H]([C@H](O)CO)O2)[C@H]1OP(=O)([O-])[O-]
EC numbers: 2.4.1

The same reaction in each source database:
- MetaCyc RXN2B4Q-61: UDP-alpha-D-glucosamine + beta-Glc-(1->4)-Kdo-(2->4)-[beta-GlcN-(1->4)-beta-GlcN-(1->3)-alpha-Man-(1->5)]-Kdo-(2->6)-[lipid A] (Brucella) => beta-Glc-(1->4)-Kdo-(2->4)-{beta-GlcN-(1->4)-[beta-GlcN-(1->6)]-beta-GlcN-(1->3)-alpha-Man-(1->5)}-Kdo-(2->6)-[lipid A] (Brucella) + UDP + H+
